cdh23 (ZFIN:ZDB-GENE-040513-7)
Organism: Danio rerio
Type: Gene Ontology causal activity model

Annotated activities:
- cdh23 acts causally upstream of or within sensory perception of sound [mutant phenotype: PMID 15057246, PMID 23052906]
- cdh23 acts causally upstream of or within protein localization to cilium [mutant phenotype: PMID 28219986]
- cdh23 acts causally upstream of or within inner ear receptor cell stereocilium organization [mutant phenotype: PMID 24626987, PMID 9491988]
- cdh23 acts causally upstream of or within endocytosis [mutant phenotype: PMID 10526320]
- cdh23 acts causally upstream of or within equilibrioception [mutant phenotype: PMID 15057246]
- cdh23 acts causally upstream of or within hair cell differentiation [mutant phenotype: PMID 10526320]
- cdh23 acts causally upstream of or within stereocilium bundle organization [mutant phenotype: PMID 15057246]
- cdh23 acts causally upstream of or within neuromast hair cell morphogenesis [mutant phenotype: PMID 23052906]
- cdh23 acts causally upstream of or within detection of mechanical stimulus involved in sensory perception [mutant phenotype: PMID 9491988]
- cdh23 acts causally upstream of or within auditory receptor cell development [mutant phenotype: PMID 23052906]
- cdh23 acts causally upstream of or within detection of mechanical stimulus involved in sensory perception of sound [mutant phenotype: PMID 29269857]
- cdh23 has transmembrane transporter activity [mutant phenotype: PMID 23071446]
Other statements:
- cdh23 (located in cilium) [direct assay: PMID 15057246]
- cdh23 (located in membrane) [sequence similarity: PMID 15057246]